Pathway figure: Detection of betacyanin in red-tube spinach (Spinacia oleracea) and its biofortification by strategic hydroponics
Paper: Detection of betacyanin in red-tube spinach (Spinacia oleracea) and its biofortification by strategic hydroponics. Sho Watanabe, et al. PLoS One. 2018;13(9):e0203656. PMC6128657, F7

Caption: Each arrow indicates the activation of a particular gene or reaction. The yellow ellipse indicates the transcription factor and blue ellipses indicate the genes involved in betacyanin synthesis. Tyrosinase, tyrosinase gene; 4,5-DOPA, 4,5-DOPA dioxygenase gene; 5GT, 5-O-glucoside transferase gene; cDOPA, cyclo-DOPA gene, MYB, MYB family protein.
